Relations of Homo sapiens ATG4A in Comparative Toxicogenomics Database, through Pathway Commons
Pathway Commons computed the links between genes from records about chemicals. Many just mean that two genes share a chemical or a treatment in the cited papers.

ATG4A controls expression of BECN1 [PMID 29179951]; CCND1 [PMID 29179951]; CCNE1 [PMID 29179951]; MMP9 [PMID 29179951].
ATG4A has its expression controlled by NOG [PMID 27188386]; PSEN1 [PMID 33096116]; TNF [PMID 33609687].
ATG4A is affected by (-)-epigallocatechin 3-gallate [PMID 22079256]; Aflatoxin B2 alpha [PMID 30157460]; N(alpha)-methyl-L-tryptophan [PMID 31054353]; N-acetyl-L-cysteine [PMID 29179951]; acrylamide [PMID 32763439]; aristolochic acid A [PMID 33212167]; benzo[a]pyrene [PMID 27901495]; cadmium dichloride [PMID 29179951]; cisplatin [PMID 30871063]; cobalt dichloride [PMID 19376846]; cyclosporin A [PMID 25562108]; disodium selenite [PMID 18175754]; dorsomorphin [PMID 27188386]; isotretinoin [PMID 20436886]; methotrexate [PMID 21678067]; methylisothiazolinone [PMID 31629900]; paracetamol [PMID 22230336, 29067470]; perfluorononanoic acid [PMID 32588087]; potassium chromate [PMID 22079256]; sunitinib [PMID 31533062]; troglitazone [PMID 19140230]; trovafloxacin [PMID 33609687]; urethane [PMID 28818685]; valproic acid [PMID 23179753, 24383497, 24935251, 25979313, 26272509, 27188386 and 1 more]; vorinostat [PMID 27188386].